FAM245A (Homo sapiens): relations recorded in Comparative Toxicogenomics Database

FAM245A is affected by N,N-diethyl-m-toluamide [PMID 28991164]; fipronil [PMID 28991164]; sodium arsenite [PMID 29301061].